S-adenosyl-L-methionine biosynthesis in Roseiflexus castenholzii (strain DSM 13941 / HLO8)

Class: Amino-acid biosynthesis

Sub-pathway: S-adenosyl-L-methionine from L-methionine
Step 1 of 1: S-adenosylmethionine synthase, gene metK (Rcas_0160), UniProt A7NFR6, EC 2.5.1.6
  L-methionine + ATP + H2O = S-adenosyl-L-methionine + phosphate + diphosphate [RHEA:21080]
  Cofactors: Mg(2+), K(+)
  Location: Cytoplasm
  Function: Catalyzes the formation of S-adenosylmethionine (AdoMet) from methionine and ATP. The overall synthetic reaction is composed of two sequential steps, AdoMet formation and the subsequent tripolyphosphate hydrolysis which occurs prior to release of AdoMet from the enzyme.
  Evidence for the pathway: by sequence model
